Organism: Staphylococcus epidermidis (strain ATCC 35984 / DSM 28319 / BCRC 17069 / CCUG 31568 / BM 3577 / RP62A)

Sub-pathway: L-tryptophan from chorismate
Step 2 of 5: Anthranilate phosphoribosyltransferase, gene trpD (SERP0939), UniProt Q5HPH3, EC 2.4.2.18
  N-(5-phospho-beta-D-ribosyl)anthranilate + diphosphate = 5-phospho-alpha-D-ribose 1-diphosphate + anthranilate [RHEA:11768]
  Cofactors: Mg(2+)
  Function: Catalyzes the transfer of the phosphoribosyl group of 5-phosphorylribose-1-pyrophosphate (PRPP) to anthranilate to yield N-(5'-phosphoribosyl)-anthranilate (PRA).
  Evidence for the pathway: by sequence model
Step 3 of 5: N-(5'-phosphoribosyl)anthranilate isomerase, gene trpF (SERP0941), UniProt Q5HPH1, EC 5.3.1.24
  N-(5-phospho-beta-D-ribosyl)anthranilate = 1-(2-carboxyphenylamino)-1-deoxy-D-ribulose 5-phosphate [RHEA:21540]
  Evidence for the pathway: by sequence model
Step 4 of 5: Indole-3-glycerol phosphate synthase, gene trpC (SERP0940), UniProt Q5HPH2, EC 4.1.1.48
  1-(2-carboxyphenylamino)-1-deoxy-D-ribulose 5-phosphate + H(+) = (1S,2R)-1-C-(indol-3-yl)glycerol 3-phosphate + CO2 + H2O [RHEA:23476]
  Evidence for the pathway: by sequence model
Step 5 of 5: Tryptophan synthase alpha chain, gene trpA (SERP0943), UniProt Q5HPG9, EC 4.2.1.20
  (1S,2R)-1-C-(indol-3-yl)glycerol 3-phosphate + L-serine = D-glyceraldehyde 3-phosphate + L-tryptophan + H2O [RHEA:10532]
  Function: The alpha subunit is responsible for the aldol cleavage of indoleglycerol phosphate to indole and glyceraldehyde 3-phosphate.
  Evidence for the pathway: by sequence model
Step 5 of 5: Tryptophan synthase beta chain, gene trpB (SERP0942), UniProt Q5HPH0, EC 4.2.1.20
  (1S,2R)-1-C-(indol-3-yl)glycerol 3-phosphate + L-serine = D-glyceraldehyde 3-phosphate + L-tryptophan + H2O [RHEA:10532]
  Cofactors: pyridoxal 5'-phosphate
  Evidence for the pathway: by sequence model

Pathway: L-tryptophan biosynthesis (amino-acid biosynthesis) in Staphylococcus epidermidis (strain ATCC 35984 / DSM 28319 / BCRC 17069 / CCUG 31568 / BM 3577 / RP62A).
